MUC20-OT1 (Homo sapiens): relations recorded in Comparative Toxicogenomics Database

MUC20-OT1 is affected by acrylamide [PMID 32763439]; aristolochic acid A [PMID 33212167]; mono(2-ethyl-5-oxohexyl) phthalate [PMID 34478338]; mono(5-carboxy-2-ethylpentyl) phthalate [PMID 34478338].